Caption: This figure shows the insulin signaling pathway. The insulin receptor binds insulin, has a tyrosine-protein kinase activity, and mediates the metabolic functions of insulin. Binding to insulin stimulates the association of the receptor with downstream mediators, including insulin receptor substrate-1 (IRS-1) and PI3K. The insulin receptor can activate PI3K either directly, by binding to the p85 regulatory subunit, which produces PIP3, or indirectly, which leads to phosphorylation and the activation of AKT. Afterward, AKT phosphorylates the Ser9 site of GSK-3β and inhibits its activity. The PI3K/AKT/GSK-3β signaling pathway is involved in the insulin signaling transduction, and GSK-3β is regulated and controlled by insulin in this signaling pathway, which is related to the glycogen synthesis regulation.
Paper: Metabolomics of Type 1 and Type 2 Diabetes. Borros Arneth, et al. Int J Mol Sci. 2019 May;20(10):2467. PMC6566263, Figure 1
Pathway figure: This figure shows the insulin signaling pathway
